tributylhexadecylphosphonium bromide
Rattus norvegicus, Comparative Toxicogenomics Database, MeSH C575594

Interactions in context:
- tributylhexadecylphosphonium bromide inhibits the reaction [Fructose results in increased expression of IL1B protein] (PMID 26358169)
- tributylhexadecylphosphonium bromide inhibits the reaction [Fructose results in increased expression of IL6 protein] (PMID 26358169)
- tributylhexadecylphosphonium bromide inhibits the reaction [Fructose results in increased expression of NFATC4 protein] (PMID 26358169)
- tributylhexadecylphosphonium bromide inhibits the reaction [Fructose results in increased expression of PTEN protein] (PMID 26358169)
- tributylhexadecylphosphonium bromide inhibits the reaction [Fructose results in increased expression of PTGS2 protein] (PMID 26358169)
- tributylhexadecylphosphonium bromide inhibits the reaction [Fructose results in increased expression of TNF protein] (PMID 26358169)

Effects on cell and tissue processes:
- tributylhexadecylphosphonium bromide inhibits the reaction [Fructose results in increased apoptotic process], in Kidney (PMID 26358169)
- tributylhexadecylphosphonium bromide inhibits the reaction [Fructose results in increased lipid catabolic process], in Kidney (PMID 26358169)
